Nicotinamide D-ribonucleotide + ATP = NAD+ + Pyrophosphate ( Nicotinate and Nicotinamide metabolism )

Organism: Homo sapiens
Source: INOH (Pathway Commons 12) MI0029851

Steps:

(1) Phosphorylation
Inputs: ATP + Nicotinamide D-ribonucleotide
Outputs: Pyrophosphate + NAD+
Reversible.
Compartment: cell
Catalysed by: NMNAT2 | NMNAT1
Where:
  Nicotinamide D-ribonucleotide = NMN zwitterion

Participating genes (2): NMNAT1, NMNAT2